EC 3.1.4.1: phosphodiesterase I (BRENDA) (part 6 of 11)
Reaction: [nucleotide]n + H2O = [nucleotide]m + Nucleotide

Inhibitors (-) (continued):
- UTP (inhibition in decreasing order: alpha,beta-methylene-adenosine triphosphate, ATP, UTP, GTP, CTP); Homo sapiens [Picher 2000]
- vinpocetin (10 mU, surpresses the increase of activity, caused by the addition of 0.2 mM Ca2+); Homo sapiens [Shimizu 2009]
- vinpocetine; Homo sapiens [Bautista Nino 2015]
- vinpocetine (40 microM, selective PDE1 inhibitor); Mus musculus [Ortiz-Capisano 2009]
- vinpocetine (a PDE 1 inhibitor); Rattus norvegicus [Laddha 2009]
- Zn2+; Bos taurus, Physarum polycephalum, Hordeum vulgare [Kanno 1989, Fukazawa 1988, Robinson 1986, Wang 1993]
- Zn2+ (FS-44: 5'-PDase activity of bifunctional enzyme: cyclic-ribonucleotide phosphomutase-5'-phosphodiesterase); Aspergillus niger [Chohnan 1994]
- Zn2+ (lymphoblastoma; tumor cell line, N-ethylmaleimide-sensitive); Mus musculus [Fukazawa 1985]
- Zn2+ (no inhibition); Lupinus luteus [Jakubowski 1983]
- Zn2+ (tumor cell line, N-ethylmaleimide-sensitive); Homo sapiens, Mus musculus [Fukazawa 1988]
- ZnSO4 (slight inhibition); Hordeum vulgare [Wang 1993]

Ki:
- 0.00002 mM for adenosine 5'-(gamma-thio-beta,gamma-methylene)triphosphate (pH 8.5, 37°C, enzyme NPP1); Homo sapiens [Nadel 2014]
- 0.000685 mM for (RP)-adenosine 5'-(alpha-thio-beta,gamma-dichloromethylene)triphosphate (pH 8.5, 37°C, enzyme NPP1); Homo sapiens [Nadel 2014]
- 0.0013 mM for (SP)-adenosine 5'-(alpha-thio-beta,gamma-methylene)triphosphate (pH 8.5, 37°C, enzyme NPP1); Homo sapiens [Nadel 2014]
- 0.0045 mM for (RP)-adenosine 5'-(alpha-thio-beta,gamma-methylene)triphosphate (pH 8.5, 37°C, enzyme NPP1); Homo sapiens [Nadel 2014]
- 0.0069 mM for O-methyl O-(4-nitrophenyl) hydrogen phosphorothioate; Xanthomonas axonopodis [Lassila 2008]
- 0.0152 mM for (SP)-adenosine 5'-(alpha-thio-beta,gamma-dichloromethylene)triphosphate (pH 8.5, 37°C, enzyme NPP1); Homo sapiens [Nadel 2014]
- 0.023 mM for ADP-ribose (pH 7.4, 37°C); Homo sapiens [Picher 2000]
- 0.15 mM for bis(1,3,4-oxadiazol-2-propyl)-5-thione (in 20 mM Tris-HCl, pH 8.0, 0.5 M NaCl and 1 mM CaCl2, at 37°C); Homo sapiens [Khan 2009]
- 0.36 mM for 5-[3-benzyloxyphenyl]-1,3,4-oxadiazole-2(3H)-thione (in 20 mM Tris-HCl, pH 8.0, 0.5 M NaCl and 1 mM CaCl2, at 37°C); Homo sapiens [Khan 2009]
- 0.36 mM for 5-[4-(t-butyldimethylsilyloxy)-phenyl]-1,3,4-oxadiazole-2(3H)-thione (in 20 mM Tris-HCl, pH 8.0, 0.5 M NaCl and 1 mM CaCl2, at 37°C); Homo sapiens [Khan 2009]
- 0.85 mM for 5-[4-benzyloxyphenyl]-1,3,4-oxadiazole-2(3H)-thione (in 20 mM Tris-HCl, pH 8.0, 0.5 M NaCl and 1 mM CaCl2, at 37°C); Homo sapiens [Khan 2009]
- 0.85 mM for 5-[4-hydroxyphenyl]-1,3,4-thiadiazole-2(3H)-thione (in 20 mM Tris-HCl, pH 8.0, 0.5 M NaCl and 1 mM CaCl2, at 37°C); Homo sapiens [Khan 2009]

IC50:
- 0.000035 mM for N-[2-(1-[6,7-dimethoxy-2-[(E)-2-(pyridin-3-yl)ethenyl]quinazolin-4-yl]piperidin-4-yl)ethyl]sulfuric diamide; Homo sapiens [Patel 2009]
- 0.000036 mM for N-[2-[1-(6,7-dimethoxyquinazolin-4-yl)piperidin-4-yl]ethyl]sulfuric diamide; Homo sapiens [Patel 2009]
- 0.0000675 mM for 7-[[(1S,5R)-6,6-dimethylbicyclo[3.1.1]hept-2-en-2-yl]methoxy]-2,3-dihydrobenzo[b]cyclopenta[d]pyran-4(1H)-one (at pH 8.0 and 26°C); Homo sapiens [Li-Zhulanov 2018]
- 0.000187 mM for N-[2-[1-(7-methoxyquinazolin-4-yl)piperidin-4-yl]ethyl]sulfuric diamide; Homo sapiens [Patel 2009]
- 0.000214 mM for N-[2-[1-(2-ethyl-6,7-dimethoxyquinazolin-4-yl)piperidin-4-yl]ethyl]sulfuric diamide; Homo sapiens [Patel 2009]
- 0.00022 mM for 2-(dibutylamino)-N-(8-(trifluoromethyl)benzo[f]-[1,2,3,4,5]pentathiepin-6-yl)acetamide (at pH 8.0 and 26°C); Homo sapiens [Zakharenko 2015]
- 0.00039 mM for adenosine 5'-(gamma-thio-beta,gamma-methylene)triphosphate (pH 8.5, 37°C, enzyme NPP1); Homo sapiens [Nadel 2014]
- 0.0004 mM for methyl-3,4-dephostatin (pH and temperature not specified in the publication); Homo sapiens [Comeaux 2014]
- 0.0006 mM for (RP)-adenosine 5'-(alpha-thio-beta,gamma-dichloromethylene)triphosphate (pH 8.5, 37°C, enzyme NPP1); Homo sapiens [Nadel 2014]
- 0.0006 mM for N-(2-[1-[6-(2-methyl-1H-imidazol-1-yl)pyrimidin-4-yl]piperidin-4-yl]ethyl)sulfuric diamide; Homo sapiens [Patel 2009]
- 0.000675 mM for 7-(((1S,5R)-6,6-dimethylbicyclo[3.1.1]hept-2-en-2-yl)methoxy)-2,3-dihydrocyclopenta[c]chromen-4(1H)-one (pH and temperature not specified in the publication); Homo sapiens [Khomenko 2016]
- 0.001 mM for 6,6'-[(1R,2R,3S,4S)-2,4-bis(4-hydroxyphenyl)cyclobutane-1,3-diyl]di(2H-pyran-2-one) (at pH 8.0 and 26°C); Homo sapiens [Li-Zhulanov 2018]
- 0.00109 mM for 7-(2-((1R,5S)-6,6-dimethylbicyclo[3.1.1]hept-2-en-2-yl)ethoxy)-2,3-dihydrocyclopenta[c]chromen-4(1H)-one (pH and temperature not specified in the publication); Homo sapiens [Khomenko 2016]
- 0.0012 mM for 3-(((1S,5R)-6,6-dimethylbicyclo[3.1.1]hept-2-en-2-yl)methoxy)-7,8,9,10-tetrahydro-6H-benzo[c]chromen-6-one (pH and temperature not specified in the publication); Homo sapiens [Khomenko 2016]
- 0.0012 mM for furamidine (at pH 8.0 and 26°C); Homo sapiens [Li-Zhulanov 2018]
- 0.00123 mM for 3-(((1R,5S)-6,6-dimethylbicyclo[3.1.1]hept-2-en-2-yl)methoxy)-7,8,9,10-tetrahydro-6H-benzo[c]chromen-6-one (pH and temperature not specified in the publication); Homo sapiens [Khomenko 2016]
- 0.00124 mM for N-(5-((2R,4S,4aR,7R,8aS)-4-hydroxy-4,7-dimethyloctahydro-2H-chromen-2-yl)thiophen-2-yl)adamantane-1-carboxamide (at pH 8.0 and 26°C); Homo sapiens [Li-Zhulanov 2018]
- 0.00128 mM for 2-(piperidin-1-yl)-N-(8-(trifluoromethyl)benzo[f]-[1,2,3,4,5]pentathiepin-6-yl)acetamide (at pH 8.0 and 26°C); Homo sapiens [Zakharenko 2015]
- 0.0013 mM for 3-morpholino-N-(8-(trifluoromethyl)benzo[f]-[1,2,3,4,5]pentathiepin-6-yl)propanamide (at pH 8.0 and 26°C); Homo sapiens [Zakharenko 2015]
- 0.00137 mM for 7-(((1R,5S)-6,6-dimethylbicyclo[3.1.1]hept-2-en-2-yl)methoxy)-2,3-dihydrocyclopenta[c]chromen-4(1H)-one (pH and temperature not specified in the publication); Homo sapiens [Khomenko 2016]
- 0.0014 mM for 2,2,2-trifluoro-N-(5-((2R,4S,4aR,7R,8aR)-4-hydroxy-4,7-dimethyloctahydro-2H-chromen-2-yl)thiophen-2-yl)acetamide (at pH 8.0 and 26°C); Homo sapiens [Li-Zhulanov 2018]
- 0.00145 mM for 3-(2-((1R,5S)-6,6-dimethylbicyclo[3.1.1]hept-2-en-2-yl)ethoxy)-7,8,9,10-tetrahydro-6H-benzo[c]chromen-6-one (pH and temperature not specified in the publication); Homo sapiens [Khomenko 2016]
- 0.00152 mM for 6,6'-[propane-1,3-diylbis(iminopropane-3,1-diyl)]bis(5H-indeno[1,2-c]isoquinoline-5,11(6H)-dione) (pH 7.5, 25°C, recombinant enzyme); Homo sapiens [Nguyen 2012]
- 0.00156 mM for 7-(((1R,5S)-6,6-dimethylbicyclo[3.1.1]hept-2-en-2-yl)methoxy)-4-methyl-2H-chromen-2-one (pH and temperature not specified in the publication); Homo sapiens [Khomenko 2016]
- 0.00162 mM for 2-morpholino-N-(8-(trifluoromethyl)benzo[f]-[1,2,3,4,5]pentathiepin-6-yl)acetamide (at pH 8.0 and 26°C); Homo sapiens [Zakharenko 2015]
- 0.00245 mM for N-(2-[1-[2-(2-methyl-1H-imidazol-1-yl)pyrimidin-4-yl]piperidin-4-yl]ethyl)sulfuric diamide; Homo sapiens [Patel 2009]
- 0.0028 mM for N-(5-((2R,4R,4aR,7R,8aS)-4-hydroxy-4,7-dimethyloctahydro-2H-chromen-2-yl)thiophen-2-yl)adamantane-1-carboxamide (at pH 8.0 and 26°C); Homo sapiens [Li-Zhulanov 2018]
- 0.0029 mM for N-(5-((2R,4R,4aR,7R,8aR)-4-hydroxy-4,7-dimethyloctahydro-2H-chromen-2-yl)thiophen-2-yl)acetamide (at pH 8.0 and 26°C); Homo sapiens [Li-Zhulanov 2018]
- 0.0033 mM for N-(5-((2R,4R,4aR,7R,8aR)-4-hydroxy-4,7-dimethyloctahydro-2H-chromen-2-yl)thiophen-2-yl)benzamide (at pH 8.0 and 26°C); Homo sapiens [Li-Zhulanov 2018]
- 0.0035 mM for N-(3,7-dimethyloct-6-en-1-yl)tricyclo[3.3.1.1(3,7)]decan-2-amine (at pH 8.0 and 26°C); Homo sapiens [Li-Zhulanov 2018]
- 0.00366 mM for 3-(piperidin-1-yl)-N-(8-(trifluoromethyl)benzo[f]-[1,2,3,4,5]pentathiepin-6-yl)propanamide (at pH 8.0 and 26°C); Homo sapiens [Zakharenko 2015]
- 0.0037 mM for 2-(pyrrolidin-1-yl)-N-(8-(trifluoromethyl)benzo[f]-[1,2,3,4,5]pentathiepin-6-yl)acetamide (at pH 8.0 and 26°C); Homo sapiens [Zakharenko 2015]
- 0.004 mM for 2,2,2-trifluoro-N-(5-((2R,4R,4aR,7R,8aR)-4-hydroxy-4,7-dimethyloctahydro-2H-chromen-2-yl)thiophen-2-yl)acetamide (at pH 8.0 and 26°C); Homo sapiens [Li-Zhulanov 2018]
- 0.00431 mM for 7-(((1S,5R)-6,6-dimethylbicyclo[3.1.1]hept-2-en-2-yl)methoxy)-4-methyl-2H-chromen-2-one (pH and temperature not specified in the publication); Homo sapiens [Khomenko 2016]
- 0.00493 mM for 3-((3-methoxybenzyl)oxy)-7,8,9,10-tetrahydro-6Hbenzo[c]chromen-6-one (pH and temperature not specified in the publication); Homo sapiens [Khomenko 2016]
- 0.005 mM for N-(5-((2R,4S,4aR,7R,8aR)-4-hydroxy-4,7-dimethyloctahydro-2H-chromen-2-yl)thiophen-2yl)benzamide (at pH 8.0 and 26°C); Homo sapiens [Li-Zhulanov 2018]
- 0.00528 mM for 7-(benzyloxy)-4-methyl-2H-chromen-2-one (pH and temperature not specified in the publication); Homo sapiens [Khomenko 2016]
- 0.00562 mM for 3-(benzyloxy)-7,8,9,10-tetrahydro-6H-benzo[c]chromen-6-one (pH and temperature not specified in the publication); Homo sapiens [Khomenko 2016]
- 0.0058 mM for N-(5-((2R,4S,4aR,7R,8aR)-4-hydroxy-4,7-dimethyloctahydro-2H-chromen-2-yl)thiophen-2-yl)acetamide (at pH 8.0 and 26°C); Homo sapiens [Li-Zhulanov 2018]
- 0.00598 mM for N-[2-[1-(6-chloroquinazolin-4-yl)piperidin-4-yl]ethyl]sulfuric diamide; Homo sapiens [Patel 2009]
- 0.00603 mM for 3-(pyrrolidin-1-yl)-N-(8-(trifluoromethyl)benzo[f]-[1,2,3,4,5]pentathiepin-6-yl)propanamide (at pH 8.0 and 26°C); Homo sapiens [Zakharenko 2015]
- 0.009 mM for NSC88915 (pH and temperature not specified in the publication); Homo sapiens [Comeaux 2014]
- 0.00917 mM for 7-(benzyloxy)-2,3-dihydrocyclopenta[c]chromen-4(1H)-one (pH and temperature not specified in the publication); Homo sapiens [Khomenko 2016]
- 0.01 mM for 2,2,2-trifluoro-N-(8-(trifluoromethyl)benzo[f][1,2,3,4,5]pentathiepin-6-yl)acetamide (IC50 above 0.1 mM, at pH 8.0 and 26°C); Homo sapiens [Zakharenko 2015]
- 0.01 mM for 3-((3,4,5-trimethoxybenzyl)oxy)-7,8,9,10-tetrahydro-6H-benzo[c]chromen-6-one (IC50 above 0.01 mM, pH and temperature not specified in the publication); Homo sapiens [Khomenko 2016]
- 0.01 mM for 4-methyl-7-((3,4,5-trimethoxybenzyl)oxy)-2H-chromen-2-one (IC50 above 0.01 mM, pH and temperature not specified in the publication); Homo sapiens [Khomenko 2016]
- 0.01 mM for 7-((3,4,5-trimethoxybenzyl)oxy)-2,3-dihydrocyclopenta[c]chromen-4(1H)-one (IC50 above 0.01 mM, pH and temperature not specified in the publication); Homo sapiens [Khomenko 2016]
- 0.01 mM for 7-((3-methoxybenzyl) oxy)-4-methyl-2H-chromen-2-one (IC50 above 0.01 mM, pH and temperature not specified in the publication); Homo sapiens [Khomenko 2016]
- 0.01 mM for 7-((3-methoxybenzyl)oxy)-2,3-dihydrocyclopenta[c]chromen-4(1H)-one (IC50 above 0.01 mM, pH and temperature not specified in the publication); Homo sapiens [Khomenko 2016]
- 0.01 mM for aminobenzopentathiepine (IC50 above 0.01 mM, at pH 8.0 and 26°C); Homo sapiens [Zakharenko 2015]
- 0.01 mM for N-[2-[1-(7-chloroquinazolin-4-yl)piperidin-4-yl]ethyl]sulfuric diamide (above); Homo sapiens [Patel 2009]
- 0.01 mM for N-phenyl-2-(piperidin-1-yl)acetamide (IC50 above 0.1 mM, at pH 8.0 and 26°C); Homo sapiens [Zakharenko 2015]
- 0.01 mM for N-phenyl-2-(pyrrolidin-1-yl)acetamide (IC50 above 0.1 mM, at pH 8.0 and 26°C); Homo sapiens [Zakharenko 2015]
- 0.0128 mM for 6-(11-aminoundecyl)-5H-indeno[1,2-c]isoquinoline-5,11(6H)-dione (pH 7.5, 25°C, recombinant enzyme); Homo sapiens [Nguyen 2012]
- 0.014 mM for 6-(10-aminodecyl)-5H-indeno[1,2-c]isoquinoline-5,11(6H)-dione (pH 7.5, 25°C, recombinant enzyme); Homo sapiens [Nguyen 2012]
- 0.015 mM for (2R,4R,4aR,7R,8aS)-4,7-dimethyl-2-(5-aminothiophen-2-yl)octahydro-2H-chromen-4-ol (at pH 8.0 and 26°C); Homo sapiens [Li-Zhulanov 2018]
- 0.015 mM for (2R,4S,4aR,7R,8aS)-4,7-dimethyl-2-(5-aminothiophen-2-yl)octahydro-2H-chromen-4-ol (at pH 8.0 and 26°C); Homo sapiens [Li-Zhulanov 2018]
- 0.0151 mM for 6-(12-aminododecyl)-5H-indeno[1,2-c]isoquinoline-5,11(6H)-dione (pH 7.5, 25°C, recombinant enzyme); Homo sapiens [Nguyen 2012]
- 0.0163 mM for (RP)-adenosine 5'-(alpha-thio-beta,gamma-methylene)triphosphate (pH 8.5, 37°C, enzyme NPP1); Homo sapiens [Nadel 2014]
- 0.0175 mM for 6-(5-aminopentyl)-5H-indeno[1,2-c]isoquinoline-5,11(6H)-dione (pH 7.5, 25°C, recombinant enzyme); Homo sapiens [Nguyen 2012]
- 0.0187 mM for (SP)-adenosine 5'-(alpha-thio-beta,gamma-methylene)triphosphate (pH 8.5, 37°C, enzyme NPP1); Homo sapiens [Nadel 2014]
- 0.02 mM for IBMX (60 min at 37°C, 10 mM cAMP substrate, pH not specified in the publication); Bos taurus [Laddha 2009]
- 0.0223 mM for 6-(4-aminobutyl)-5H-indeno[1,2-c]isoquinoline-5,11(6H)-dione (pH 7.5, 25°C, recombinant enzyme); Homo sapiens [Nguyen 2012]
- 0.025 mM for 6-(6-aminohexyl)-5H-indeno[1,2-c]isoquinoline-5,11(6H)-dione (pH 7.5, 25°C, recombinant enzyme); Homo sapiens [Nguyen 2012]
- 0.0288 mM for 6-(7-aminoheptyl)-5H-indeno[1,2-c]isoquinoline-5,11(6H)-dione (pH 7.5, 25°C, recombinant enzyme); Homo sapiens [Nguyen 2012]
- 0.0295 mM for 6-(3-aminopropyl)-5H-indeno[1,2-c]isoquinoline-5,11(6H)-dione (pH 7.5, 25°C, recombinant enzyme); Homo sapiens [Nguyen 2012]
- 0.03 mM for 10,12-dibromo-1-(4-methoxyphenyl)-3-phenyl-8H-pyrido[2',3':4,5]pyrimido[6,1-b]quinazolin-8-one (60 min at 37°C, 10 mM cAMP substrate, pH not specified in the publication); Bos taurus [Laddha 2009]
- 0.0312 mM for (SP)-adenosine 5'-(alpha-thio-beta,gamma-dichloromethylene)triphosphate (pH 8.5, 37°C, enzyme NPP1); Homo sapiens [Nadel 2014]
- 0.0399 mM for 3-(4-methoxy-phenyl)-1-(3-nitro-phenyl)-8Hpyrido[2',3':4,5]pyrimido[6,1-b]quinazolin-8-one; Rattus norvegicus [Laddha 2009]
- 0.04 mM for 3-(4-methoxyphenyl)-1-(3-nitrophenyl)-8H-pyrido[2',3':4,5]pyrimido[6,1-b]quinazolin-8-one (60 min at 37°C, 10 mM cAMP substrate, pH not specified in the publication); Bos taurus [Laddha 2009]
- 0.047 mM for 6-(9-aminononyl)-5H-indeno[1,2-c]isoquinoline-5,11(6H)-dione (pH 7.5, 25°C, recombinant enzyme); Homo sapiens [Nguyen 2012]
- 0.048 mM for 6-(8-aminooctyl)-5H-indeno[1,2-c]isoquinoline-5,11(6H)-dione (pH 7.5, 25°C, recombinant enzyme); Homo sapiens [Nguyen 2012]
- 0.05 mM for 10,12-dibromo-1-(4-methylphenyl)-3-phenyl-8H-pyrido[2',3':4,5]pyrimido[6,1-b]quinazolin-8-one (60 min at 37°C, 10 mM cAMP substrate, pH not specified in the publication); Bos taurus [Laddha 2009]
- 0.0553 mM for 6-(2-aminoethyl)-5H-indeno[1,2-c]isoquinoline-5,11(6H)-dione (pH 7.5, 25°C, recombinant enzyme); Homo sapiens [Nguyen 2012]
- 0.06 mM for 1-(furan-2-ylmethyl)-3-(4-methylphenyl)-8H-pyrido[2',3':4,5]pyrimido[6,1-b]quinazolin-8-one (60 min at 37°C, 10 mM cAMP substrate, pH not specified in the publication); Bos taurus [Laddha 2009]
- 0.06 mM for 10,12-dibromo-1-(4-chlorophenyl)-3-(4-methylphenyl)-8H-pyrido[2',3':4,5]pyrimido[6,1-b]quinazolin-8-one (60 min at 37°C, 10 mM cAMP substrate, pH not specified in the publication); Bos taurus [Laddha 2009]
- 0.06 mM for 9,11-dibromo-1-(4-methoxyphenyl)-7H-thieno[2',3':4,5]pyrimido[6,1-b]quinazolin-7-one (60 min at 37°C, 10 mM cAMP substrate, pH not specified in the publication); Bos taurus [Laddha 2009]
- 0.06 mM for 9,11-dibromo-1-(4-methylphenyl)-7H-thieno[2',3':4,5]pyrimido[6,1-b]quinazolin-7-one (60 min at 37°C, 10 mM cAMP substrate, pH not specified in the publication); Bos taurus [Laddha 2009]
- 0.06647 mM for 5-[4-(t-butyldimethylsilyloxy)-phenyl]-1,3,4-thiadiazole-2(3H)-thione (in Tris-HCl buffer 33 mM pH 8.8, at 37°C); Bothrops atrox [Khan 2009]
- 0.07 mM for 1-(4-methoxyphenyl)-3-phenyl-8H-pyrido[2',3':4,5]pyrimido[6,1-b]quinazolin-8-one (60 min at 37°C, 10 mM cAMP substrate, pH not specified in the publication); Bos taurus [Laddha 2009]
- 0.07 mM for 1-(4-methoxyphenyl)-7H-thieno[2',3':4,5]pyrimido[6,1-b]quinazolin-7-one (60 min at 37°C, 10 mM cAMP substrate, pH not specified in the publication); Bos taurus [Laddha 2009]
- 0.07 mM for 10,12-dibromo-1,3-bis(4-nitrophenyl)-8H-pyrido[2',3':4,5]pyrimido[6,1-b]quinazolin-8-one (60 min at 37°C, 10 mM cAMP substrate, pH not specified in the publication); Bos taurus [Laddha 2009]
- 0.07 mM for 10,12-dibromo-1-(furan-2-ylmethyl)-3-(4-methylphenyl)-8H-pyrido[2',3':4,5]pyrimido[6,1-b]quinazolin-8-one (60 min at 37°C, 10 mM cAMP substrate, pH not specified in the publication); Bos taurus [Laddha 2009]
- 0.07 mM for 10,12-dibromo-3-(4-methoxyphenyl)-1-(3-nitrophenyl)-8H-pyrido[2',3':4,5]pyrimido[6,1-b]quinazolin-8-one (60 min at 37°C, 10 mM cAMP substrate, pH not specified in the publication); Bos taurus [Laddha 2009]
- 0.07 mM for 10-bromo-1-(4-chlorophenyl)-3-(4-methylphenyl)-8H-pyrido[2',3':4,5]pyrimido[6,1-b]quinazolin-8-one (60 min at 37°C, 10 mM cAMP substrate, pH not specified in the publication); Bos taurus [Laddha 2009]
- 0.07 mM for 10-bromo-1-(furan-2-ylmethyl)-3-(4-methylphenyl)-8H-pyrido[2',3':4,5]pyrimido[6,1-b]quinazolin-8-one (60 min at 37°C, 10 mM cAMP substrate, pH not specified in the publication); Bos taurus [Laddha 2009]
- 0.08 mM for 1,3-bis(4-nitrophenyl)-8H-pyrido[2',3':4,5]pyrimido[6,1-b]quinazolin-8-one (60 min at 37°C, 10 mM cAMP substrate, pH not specified in the publication); Bos taurus [Laddha 2009]
- 0.08 mM for 10,12-dibromo-3-(4-chlorophenyl)-1-phenyl-8H-pyrido[2',3':4,5]pyrimido[6,1-b]quinazolin-8-one (60 min at 37°C, 10 mM cAMP substrate, pH not specified in the publication); Bos taurus [Laddha 2009]
- 0.08 mM for 10-bromo-1-(4-methoxyphenyl)-3-phenyl-8H-pyrido[2',3':4,5]pyrimido[6,1-b]quinazolin-8-one (60 min at 37°C, 10 mM cAMP substrate, pH not specified in the publication); Bos taurus [Laddha 2009]
- 0.08 mM for 10-bromo-1-(4-methylphenyl)-3-phenyl-8H-pyrido[2',3':4,5]pyrimido[6,1-b]quinazolin-8-one (60 min at 37°C, 10 mM cAMP substrate, pH not specified in the publication); Bos taurus [Laddha 2009]
- 0.08 mM for 3-(4-chlorophenyl)-1-phenyl-8H-pyrido[2',3':4,5]pyrimido[6,1-b]quinazolin-8-one (60 min at 37°C, 10 mM cAMP substrate, pH not specified in the publication); Bos taurus [Laddha 2009]
- 0.08 mM for 9,11-dibromo-1-(4-chlorophenyl)-7H-thieno[2',3':4,5]pyrimido[6,1-b]quinazolin-7-one (60 min at 37°C, 10 mM cAMP substrate, pH not specified in the publication); Bos taurus [Laddha 2009]
- 0.08 mM for 9-bromo-1-(4-methoxyphenyl)-7H-thieno[2',3':4,5]pyrimido[6,1-b]quinazolin-7-one (60 min at 37°C, 10 mM cAMP substrate, pH not specified in the publication); Bos taurus [Laddha 2009]
- 0.09 mM for 1-(4-methylphenyl)-3-phenyl-8H-pyrido[2',3':4,5]pyrimido[6,1-b]quinazolin-8-one (60 min at 37°C, 10 mM cAMP substrate, pH not specified in the publication); Bos taurus [Laddha 2009]
- 0.09 mM for 9-bromo-1-(4-chlorophenyl)-7H-thieno[2',3':4,5]pyrimido[6,1-b]quinazolin-7-one (60 min at 37°C, 10 mM cAMP substrate, pH not specified in the publication); Bos taurus [Laddha 2009]
- 0.09 mM for 9-bromo-1-(4-methylphenyl)-7H-thieno[2',3':4,5]pyrimido[6,1-b]quinazolin-7-one (60 min at 37°C, 10 mM cAMP substrate, pH not specified in the publication); Bos taurus [Laddha 2009]
- 0.1 mM for 1-(4-chlorophenyl)-3-(4-methylphenyl)-8H-pyrido[2',3':4,5]pyrimido[6,1-b]quinazolin-8-one (60 min at 37°C, 10 mM cAMP substrate, pH not specified in the publication); Bos taurus [Laddha 2009]
- 0.1 mM for 10-bromo-1,3-bis(4-nitrophenyl)-8H-pyrido[2',3':4,5]pyrimido[6,1-b]quinazolin-8-one (60 min at 37°C, 10 mM cAMP substrate, pH not specified in the publication); Bos taurus [Laddha 2009]
- 0.1 mM for 10-bromo-3-(4-chlorophenyl)-1-phenyl-8H-pyrido[2',3':4,5]pyrimido[6,1-b]quinazolin-8-one (60 min at 37°C, 10 mM cAMP substrate, pH not specified in the publication); Bos taurus [Laddha 2009]
- 0.1 mM for 10-bromo-3-(4-methoxyphenyl)-1-(3-nitrophenyl)-8H-pyrido[2',3':4,5]pyrimido[6,1-b]quinazolin-8-one (60 min at 37°C, 10 mM cAMP substrate, pH not specified in the publication); Bos taurus [Laddha 2009]
- 0.1 mM for 11,13-dibromo-1,2,3,4-tetrahydro-9H-[1]benzothieno[2',3':4,5]pyrimido[6,1-b]quinazolin-9-one (60 min at 37°C, 10 mM cAMP substrate, pH not specified in the publication); Bos taurus [Laddha 2009]
- 0.1 mM for 9,11-dibromo-1,2-dimethyl-7H-thieno[2',3':4,5]pyrimido[6,1-b]quinazolin-7-one (60 min at 37°C, 10 mM cAMP substrate, pH not specified in the publication); Bos taurus [Laddha 2009]
- 0.12 mM for 1-(4-chlorophenyl)-7H-thieno[2',3':4,5]pyrimido[6,1-b]quinazolin-7-one (60 min at 37°C, 10 mM cAMP substrate, pH not specified in the publication); Bos taurus [Laddha 2009]
- 0.13 mM for 11-bromo-1,2,3,4-tetrahydro-9H-[1]benzothieno[2',3':4,5]pyrimido[6,1-b]quinazolin-9-one (60 min at 37°C, 10 mM cAMP substrate, pH not specified in the publication); Bos taurus [Laddha 2009]
- 0.15 mM for 9-bromo-1,2-dimethyl-7H-thieno[2',3':4,5]pyrimido[6,1-b]quinazolin-7-one (60 min at 37°C, 10 mM cAMP substrate, pH not specified in the publication); Bos taurus [Laddha 2009]
- 0.23 mM for 1,2,3,4-tetrahydro-9H-[1]benzothieno[2',3':4,5]pyrimido[6,1-b]quinazolin-9-one (60 min at 37°C, 10 mM cAMP substrate, pH not specified in the publication); Bos taurus [Laddha 2009]
- 0.23 mM for 1-(4-methylphenyl)-7H-thieno[2',3':4,5]pyrimido[6,1-b]quinazolin-7-one (60 min at 37°C, 10 mM cAMP substrate, pH not specified in the publication); Bos taurus [Laddha 2009]
- 0.274 mM for EDTA (in Tris-HCl buffer 33 mM pH 8.8, at 37°C); Bothrops atrox [Khan 2009]
- 0.3 mM for 1,2-dimethyl-7H-thieno[2',3':4,5]pyrimido[6,1-b]quinazolin-7-one (60 min at 37°C, 10 mM cAMP substrate, pH not specified in the publication); Bos taurus [Laddha 2009]
- 0.337 mM for 9,11-dibromo-1-(4-methoxyphenyl)-3-phenyl-8H-pyrido[2',3':4,5]pyrimido[6,1-b]quinazolin-8-one; Rattus norvegicus [Laddha 2009]
- 0.368 mM for 5-[4-(t-butyldimethylsilyloxy)-phenyl]-1,3,4-oxadiazole-2(3H)-thione (in 20 mM Tris-HCl, pH 8.0, 0.5 M NaCl and 1 mM CaCl2, at 37°C); Homo sapiens [Khan 2009]
- 0.368 mM for 5-[4-(t-butyldimethylsilyloxy)-phenyl]-1,3,4-oxadiazole-2(3H)-thione (in Tris-HCl buffer 33 mM pH 8.8, at 37°C); Bothrops atrox [Khan 2009]
- 0.39 mM for 5-[4-hydroxyphenyl]-1,3,4-thiadiazole-2(3H)-thione (in Tris-HCl buffer 33 mM pH 8.8, at 37°C); Bothrops atrox [Khan 2009]
- 0.429 mM for bis(1,3,4-oxadiazol-2-propyl)-5-thione (in Tris-HCl buffer 33 mM pH 8.8, at 37°C); Bothrops atrox [Khan 2009]
- 0.467 mM for bis(1,3,4-oxadiazol-2-propyl)-5-thione (in 20 mM Tris-HCl, pH 8.0, 0.5 M NaCl and 1 mM CaCl2, at 37°C); Homo sapiens [Khan 2009]
- 0.494 mM for 5-[3-benzyloxyphenyl]-1,3,4-oxadiazole-2(3H)-thione (in 20 mM Tris-HCl, pH 8.0, 0.5 M NaCl and 1 mM CaCl2, at 37°C); Homo sapiens [Khan 2009]
- 0.628 mM for 5-[4-benzyloxyphenyl]-1,3,4-oxadiazole-2(3H)-thione (in 20 mM Tris-HCl, pH 8.0, 0.5 M NaCl and 1 mM CaCl2, at 37°C); Homo sapiens [Khan 2009]
- 0.66 mM for 5-[4-pyridyl]-1,3,4-thiadiazole-2(3H)-thione (in Tris-HCl buffer 33 mM pH 8.8, at 37°C); Bothrops atrox [Khan 2009]
- 0.748 mM for L-cysteine (in Tris-HCl buffer 33 mM pH 8.8, at 37°C); Bothrops atrox [Khan 2009]
- 0.839 mM for bis(1,3,4-thiadiazole-2-methyl)-5-thione (in Tris-HCl buffer 33 mM pH 8.8, at 37°C); Bothrops atrox [Khan 2009]
- 0.85 mM for bis(1,3,4-oxadiazol-2-methyl)-5-thione (in Tris-HCl buffer 33 mM pH 8.8, at 37°C); Bothrops atrox [Khan 2009]
- 0.9 mM for 5-[4-benzyloxyphenyl]-1,3,4-oxadiazole-2(3H)-thione (in Tris-HCl buffer 33 mM pH 8.8, at 37°C); Bothrops atrox [Khan 2009]
- 0.9 mM for 5-[4-hydroxyphenyl]-1,3,4-thiadiazole-2(3H)-thione (in 20 mM Tris-HCl, pH 8.0, 0.5 M NaCl and 1 mM CaCl2, at 37°C); Homo sapiens [Khan 2009]
- 0.96 mM for 5-[4-hydroxyphenyl]-1,3,4-oxadiazole-2(3H)-thione (in Tris-HCl buffer 33 mM pH 8.8, at 37°C); Bothrops atrox [Khan 2009]
- 0.998 mM for 5-[4-pyridyl]-1,3,4-thiadiazole-2(3H)-thione (in 20 mM Tris-HCl, pH 8.0, 0.5 M NaCl and 1 mM CaCl2, at 37°C); Homo sapiens [Khan 2009]
- 1 mM for 5-[3-hydroxyphenyl]-1,3,4-oxadiazole-2(3H)-thione (in Tris-HCl buffer 33 mM pH 8.8, at 37°C); Bothrops atrox [Khan 2009]
- for indomethacin (not tested); Bos taurus [Laddha 2009]

KM:
- kinetics of enzyme cleavage activity on different apurinic/apyrimidinic-DNA substrates., overview; Homo sapiens [Lebedeva 2012]
- 0.0006 mM for diadenosine 5',5'''-P1,P4-tetraphosphate (Ap4A); Homo sapiens [Luthje 1985]
- 0.001 mM for diadenosine 5',5'''-P1,P3-triphosphate (Ap3A); Homo sapiens [Luthje 1985]
- 0.0011 mM for (5'-GATCTAAAAGACTT-3')-phosphotyrosine (wild type enzyme, at pH 7.5 and 30°C); Saccharomyces cerevisiae [Comeaux 2015]
- 0.002 mM for diadenosine 5',5'''-P1,P4-tetraphosphate; Lupinus luteus [Jakubowski 1983]
- 0.0022 mM for diadenosine 5',5'''-P1,P3-triphosphate; Lupinus luteus [Jakubowski 1983]
- 0.0026 mM for (5'-GATCTAAAAGACTT-3')-phosphotyrosine (mutant enzyme H432N, at pH 7.5 and 30°C); Saccharomyces cerevisiae [Comeaux 2015]
- 0.0034 mM for (5'-GATCTAAAAGACTT-3')-phosphotyrosine (mutant enzyme H182A, at pH 7.5 and 30°C); Saccharomyces cerevisiae [Comeaux 2015]
- 0.0048 mM for (5'-GATCTAAAAGACTT-3')-phosphotyrosine (mutant enzyme H432R, at pH 7.5 and 30°C); Saccharomyces cerevisiae [Comeaux 2015]
- 0.008 mM for diadenosine 5',5'''-P1,P4-tetraphosphate; Rattus norvegicus [Cameselle 1984]
- 0.0096 mM for NAD+; Lupinus luteus [Jakubowski 1983]
- 0.011 mM for diadenosine 5',5'''-P1,P3-triphosphate; Rattus norvegicus [Cameselle 1984]
- 0.012 mM for diguanosine 5',5'''-P1,P4-tetraphosphate; Rattus norvegicus [Cameselle 1984]
- 0.022 mM for diuridine tetraphosphate (pH 7.4, 37°C); Homo sapiens [Picher 2000]
- 0.03 mM for NAD+; Bos taurus [Kelly 1977]
- 0.035 mM for p-nitrophenyl 5'-thymidine monophosphate (+/- 0.003, with 1 mM Ni2+); Methanocaldococcus jannaschii [Chen 2004]
- 0.043 mM for p-nitrophenylthymidine 5'-phosphate; Bos taurus [Kelly 1977]
- 0.046 mM for p-nitrophenylthymidine 5'-phosphate (pH 9.1); Sus scrofa [Razzell 1961b]
- 0.068 mM for p-nitrophenylthymidine 5'-phosphate (liver of DBA/2 mice); Mus musculus [Fukazawa 1985]
- 0.09 mM for 4-nitrophenyl deoxythymidine 5'-phosphat; Flammulina velutipes [Kurosawa 1984]
- 0.091 mM for p-nitrophenylthymidine 5'-phosphate (pH 8.9, 37°C); Rattus norvegicus [Ruecker 2007]
- 0.097 mM for thymidine 5'-monophosphate p-nitrophenylester (pH 9.6, gp115, AS30D protein); Rattus norvegicus [Garcia-Nieto 2001]
- 0.1 mM for 3',5'-cAMP; Bos taurus [Kelly 1977]
- 0.106 mM for p-nitrophenyl 5'-thymidine monophosphate (pH 8.9, 37°C); Rattus norvegicus [Fuerstenau 2006]
- 0.12 mM for CpU; Lactobacillus acidophilus [Sabatini 1969]
- 0.15 mM for bis-p-nitrophenyl phosphate (+/- 0.01, with 1 mM Ni2+); Methanocaldococcus jannaschii [Chen 2004]
- 0.17 mM for p-nitrophenylthymidine 5'-phosphate (pH 8.0); Sus scrofa [Razzell 1961b]
- 0.19 mM for 4-nitrophenyl uridine 5'-phosphate; Beta vulgaris [Lerch 1972]
- 0.2 mM for ATP; Bos taurus [Kelly 1977]
- 0.2 mM for p-nitrophenylthymidine 5'-phosphate; Bos taurus [Hawley 1983]
- 0.22 mM for 4-methylumbelliferyl thymidine 5'-phosphate; Bos taurus [Hawley 1983]
- 0.22 mM for thymidine 5'-monophosphate p-nitrophenylester (pH 9.6, gp120/gp110, liver protein); Rattus norvegicus [Garcia-Nieto 2001]
- 0.22 mM for U(pU)6; Lactobacillus acidophilus [Sabatini 1969]
- 0.25 mM for ApG; Lactobacillus acidophilus [Sabatini 1969]
- 0.25 mM for bis(p-nitrophenyl) phosphate; Flammulina velutipes [Kurosawa 1984]
- 0.26 mM for 3'-O-acetyl-p-nitrophenylthymidine 5'-phosphate (pH 8.0); Sus scrofa [Razzell 1961b]
- 0.28 mM for p-nitrophenylthymidine 5'-phosphate; Hordeum vulgare [Wang 1993]
- 0.281 mM for p-nitrophenyl 5'-thymidine monophosphate (pH 7.4, 37°C); Rattus norvegicus [Henz 2007]
- 0.31 mM for p-Nitrophenyl phenylphosphonate (mutant enzyme T107A, at 30°C, in 44 mM succinic acid, 33 mM imidazole, 33 mM diethanolamine, pH 7.5); Rhizobium leguminosarum [Jonas 2008]
- 0.33 mM for bis-p-nitrophenyl phosphate (pH 5.0, 60°C); Hordeum vulgare [Dhule 2006]
- 0.4 mM for p-nitrophenylthymidine 5'-phosphate; Avena sativa [Udvardy 1970]
- 0.41 mM for 4-nitrophenyl uridine 5'-phosphate; Rattus norvegicus [Futai 1967]

References:
[Futai 1967] Futai, M.; Mizuno, D. A new phosphodiesterase forming nucleoside 5'-monophosphate from rat liver. Its partial purification and substrate specificity for nicotinamide adenine dinucleotide and oligonucleotides (1967), J. Biol. Chem., 242, 5301-5307.
[Kanno 1989] Kanno, C.; Ohmura, Y.; Yanagisawa, H. Comparative study of the enzymatic properties of phosphodiesterases I from the plasma membrane of lactating bovine mammary gland and bovine milk fat globule membrane (1989), Agric. Biol. Chem., 53, 607-613.
[Fukazawa 1988] Fukazawa, H.; Nishimura, T.; Tanaka, N.; Suzuki, H. 5'-Nucleotide phosphodiesterase and alkaline phosphatase in tumor cells: evidence for existence of novel species in the cytosol (1988), Biochim. Biophys. Acta, 966, 99-106.
[Fukazawa 1985] Fukazawa, H.; Suzuki, H.; Tanaka, N. A novel tumor-associated molecular species of 5'-nucleotide phosphodiesterase (1985), Biochem. Biophys. Res. Commun., 130, 1072-1077.
[Robinson 1986] Robinson, A.K.; Barnes, L.D. Three diadenosine 5',5'''-P1,P4-tetraphosphate hydrolytic enzymes from Physarum polycephalum with differential effects by calcium: a specific dinucleoside polyphosphate pyrophosphohydrolase, a nucleotide pyrophosphatase, and a phosphodiesterase (1986), Arch. Biochem. Biophys., 248, 502-515.
[Jakubowski 1983] Jakubowski, H.; Guranowski, A. Enzymes hydrolyzing ApppA and/or AppppA in higher plants. Purification and some properties of diadenosine triphosphatase, diadenosine tetraphosphatase, and phosphodiesterase from yellow lupin (Lupinus luteus) seeds (1983), J. Biol. Chem., 258, 9982-9989.
[Lerch 1972] Lerch, B.; Wolf, G. Isolation of phosphodiesterase from sugar beet leaves (1972), Biochim. Biophys. Acta, 258, 206-218.
[Razzell 1961b] Razzell, W.E. Partial purification and properties of phosphodiesterase I from hog kidney (1961), J. Biol. Chem., 236, 3031-3036.
[Hawley 1983] Hawley, D.M.; Crisp, M.; Hodes, M.E. The synthesis of 4-methylumbelliferyl phenylphosphonate and its use in an improved method for the zymogram analysis of phosphodiesterase I (1983), Anal. Biochem., 129, 522-528.
[Wang 1993] Wang, A.Y.; Juang, R.H.; Chang, C.T.; Sung, H.Y. Purification and characterization of 5'-phosphodiesterase from barley rootlets (1993), Biochem. Mol. Biol. Int., 29, 1095-1102.
[Chohnan 1994] Chohnan, S.; Nagata, T.; Midorikawa, Y. Purification and characterization of a novel bifunctional enzyme, cyclic-ribonucleotide phosphomutase-5'-phosphodiesterase, from Aspergillus niger (1994), Biosci. Biotechnol. Biochem., 58, 250-255.
[Luthje 1985] Luthje, J.; Ogilvie, A. Catabolism of Ap3A and Ap4A in human plasma. Purification and characterization of a glycoprotein complex with 5'-nucleotide phosphodiesterase activity (1985), Eur. J. Biochem., 149, 119-127.
[Kelly 1977] Kelly, S.J.; Butler, L.G. Enzymic hydrolysis of phosphonate esters. Reaction mechanism of intestinal 5'-nucleotide phosphodiesterase (1977), Biochemistry, 16, 1102-1104.
[Udvardy 1970] Udvardy, J.; Marre, E.; Farkas, G.L. Purification and properties of a phosphodiesterase from Avena leaf tissues (1970), Biochim. Biophys. Acta, 206, 392-403.
[Sabatini 1969] Sabatini, Z.J.; Hotchkiss, R.D. Preparation of an exonuclease from Lactobacillus which releases 5'-mononucleotides from polynucleotides (1969), Biochemistry, 8, 4831-4837.
[Kurosawa 1984] Kurosawa, S.i.; Hayashi, M.; Ishizawa, H. Purification and properties of alkaline phosphodiesterase from the fruit body of Flammulina velutipes (1984), Agric. Biol. Chem., 48, 299-305.
[Cameselle 1984] Cameselle, J.C.; Costas, M.J.; Sillero, M.A.G.; Sillero, A. Two low Km hydrolytic activities on dinucleoside 5',5'''-P1,P4-tetraphosphates in rat liver. Characterization as the specific dinucleoside tetraphosphatase and a phosphodiesterase-I-like enzyme (1984), J. Biol. Chem., 259, 2879-2885.
[Picher 2000] Picher, M.; Boucher, R.C. Biochemical evidence for an ecto alkaline phosphodiesterase I in human airways (2000), Am. J. Respir. Cell Mol. Biol., 23, 255-261.
[Garcia-Nieto 2001] Garcia-Nieto, R.M.; Jose, E.S.; Martin-Nieto, J.; Villalobo, A. Characterization of a new plasma membrane-associated ecto-5'-phosphodiesterase/nucleotide-pyrophosphatase from rat hepatocarcinoma AS-30D cells (2001), J. Physiol. Biochem., 57, 31-40.
[Chen 2004] Chen, S.; Yakunin, A.F.; Kuznetsova, E.; Busso, D.; Pufan, R.; Proudfoot, M.; Kim, R.; Kim, S.H. Structural and Functional Characterization of a Novel Phosphodiesterase from Methanococcus jannaschii (2004), J. Biol. Chem., 279, 31854-31862.
[Fuerstenau 2006] Fuerstenau, C.R.; Trentin, D.d.S.; Barreto-Chaves, M.L.; Sarkis, J.J. Ecto-nucleotide pyrophosphatase/phosphodiesterase as part of a multiple system for nucleotide hydrolysis by platelets from rats: kinetic characterization and biochemical properties (2006), Platelets, 17, 84-91.
[Henz 2007] Henz, S.L.; Fuerstenau, C.R.; Chiarelli, R.A.; Sarkis, J.J. Kinetic and biochemical characterization of an ecto-nucleotide pyrophosphatase/phosphodiesterase (EC 3.1.4.1) in cells cultured from submandibular salivary glands of rats (2007), Arch. Oral Biol., 52, 916-923.
[Ruecker 2007] Ruecker, B.; Almeida, M.E.; Libermann, T.A.; Zerbini, L.F.; Wink, M.R.; Sarkis, J.J. Biochemical characterization of ecto-nucleotide pyrophosphatase/phosphodiesterase (E-NPP, E.C. 3.1.4.1) from rat heart left ventricle (2007), Mol. Cell. Biochem., 306, 247-254.
[Dhule 2006] Dhule, S.S.; Shetty, P.R.; Iyer, J.L.; Singhal, R.S. Purification and characterization of 5-phosphodiesterase from germinated barley (2006), Process Biochem., 41, 1899-1902.
[Lassila 2008] Lassila, J.K.; Herschlag, D. Promiscuous sulfatase activity and thio-effects in a phosphodiesterase of the alkaline phosphatase superfamily (2008), Biochemistry, 47, 12853-12859.
[Jonas 2008] Jonas, S.; van Loo, B.; Hyvoenen, M.; Hollfelder, F. A new member of the alkaline phosphatase superfamily with a formylglycine nucleophile: structural and kinetic characterisation of a phosphonate monoester hydrolase/phosphodiesterase from Rhizobium leguminosarum (2008), J. Mol. Biol., 384, 120-136.
[Patel 2009] Patel, S.D.; Habeski, W.M.; Cheng, A.C.; de la Cruz, E.; Loh, C.; Kablaoui, N.M. Quinazolin-4-piperidin-4-methyl sulfamide PC-1 inhibitors: alleviating hERG interactions through structure based design (2009), Bioorg. Med. Chem. Lett., 19, 3339-3343.
[Laddha 2009] Laddha, S.S.; Bhatnagar, S.P. A new therapeutic approach in Parkinsons disease: some novel quinazoline derivatives as dual selective phosphodiesterase 1 inhibitors and anti-inflammatory agents (2009), Bioorg. Med. Chem., 17, 6796-6802.
[Ortiz-Capisano 2009] Ortiz-Capisano, M.C.; Liao, T.D.; Ortiz, P.A.; Beierwaltes, W.H. Calcium-dependent phosphodiesterase 1C inhibits renin release from isolated juxtaglomerular cells (2009), Am. J. Physiol. Regul. Integr. Comp. Physiol., 297, R1469-R1476.
[Shimizu 2009] Shimizu, K.; Murata, T.; Watanabe, Y.; Sato, C.; Morita, H.; Tagawa, T. Characterization of phosphodiesterase 1 in human malignant melanoma cell lines (2009), Anticancer Res., 29, 1119-1122.
[Khan 2009] Khan, K.M.; Fatima, N.; Rasheed, M.; Jalil, S.; Ambreen, N.; Perveen, S.; Choudhary, M.I. 1,3,4-Oxadiazole-2(3H)-thione and its analogues: a new class of non-competitive nucleotide pyrophosphatases/phosphodiesterases 1 inhibitors (2009), Bioorg. Med. Chem., 17, 7816-7822.
[Lebedeva 2012] Lebedeva, N.A.; Rechkunova, N.I.; El-Khamisy, S.F.; Lavrik, O.I. Tyrosyl-DNA phosphodiesterase 1 initiates repair of apurinic/apyrimidinic sites (2012), Biochimie, 94, 1749-1753.
[Comeaux 2014] Comeaux, E.Q.; van Waardenburg, R.C. Tyrosyl-DNA phosphodiesterase I resolves both naturally and chemically induced DNA adducts and its potential as a therapeutic target (2014), Drug Metab. Rev., 46, 494-507.
[Nguyen 2012] Nguyen, T.X.; Morrell, A.; Conda-Sheridan, M.; Marchand, C.; Agama, K.; Bermingham, A.; Bermingam, A.; Stephen, A.G.; Chergui, A.; Naumova, A.; Fisher, R.; OKeefe, B.R.; Pommier, Y.; Cushman, M. Synthesis and biological evaluation of the first dual tyrosyl-DNA phosphodiesterase I (Tdp1)-topoisomerase I (Top1) inhibitors (2012), J. Med. Chem., 55, 4457-4478.
[Nadel 2014] Nadel, Y.; Lecka, J.; Gilad, Y.; Ben-David, G.; Foerster, D.; Reiser, G.; Kenigsberg, S.; Camden, J.; Weisman, G.A.; Senderowitz, H.; Sevigny, J.; Fischer, B. Highly potent and selective ectonucleotide pyrophosphatase/phosphodiesterase I inhibitors based on an adenosine 5-(alpha or gamma)-thio-(alpha,beta- or beta,gamma)-methylenetriphosphate scaffold (2014), J. Med. Chem., 57, 4677-4691.
[Zakharenko 2015] Zakharenko, A.; Khomenko, T.; Zhukova, S.; Koval, O.; Zakharova, O.; Anarbaev, R.; Lebedeva, N.; Korchagina, D.; Komarova, N.; Vasiliev, V.; Reynisson, J.; Volcho, K.; Salakhutdinov, N.; Lavrik, O. Synthesis and biological evaluation of novel tyrosyl-DNA phosphodiesterase 1 inhibitors with a benzopentathiepine moiety (2015), Bioorg. Med. Chem., 23, 2044-2052 .
[Khomenko 2016] Khomenko, T.; Zakharenko, A.; Odarchenko, T.; Arabshahi, H.J.; Sannikova, V.; Zakharova, O.; Korchagina, D.; Reynisson, J.; Volcho, K.; Salakhutdinov, N.; Lavrik, O. New inhibitors of tyrosyl-DNA phosphodiesterase I (Tdp 1) combining 7-hydroxycoumarin and monoterpenoid moieties (2016), Bioorg. Med. Chem., 24, 5573-5581 .
[Bautista Nino 2015] Bautista Nino, P.K.; Durik, M.; Danser, A.H.; de Vries, R.; Musterd-Bhaggoe, U.M.; Meima, M.E.; Kavousi, M.; Ghanbari, M.; Hoeijmakers, J.H.; O'Donnell, C.J.; Franceschini, N.; Janssen, G.M.; De Mey, J.G.; Liu, Y.; Shanahan, C.M.; Franco, O.H.; Dehghan, A.; Roks, A.J. Phosphodiesterase 1 regulation is a key mechanism in vascular aging (2015), Clin. Sci., 129, 1061-1075 .
[Comeaux 2015] Comeaux, E.Q.; Cuya, S.M.; Kojima, K.; Jafari, N.; Wanzeck, K.C.; Mobley, J.A.; Bjornsti, M.A.; van Waardenburg, R.C. Tyrosyl-DNA phosphodiesterase I catalytic mutants reveal an alternative nucleophile that can catalyze substrate cleavage (2015), J. Biol. Chem., 290, 6203-6214 .
[Li-Zhulanov 2018] Li-Zhulanov, N.S.; Zakharenko, A.L.; Chepanova, A.A.; Patel, J.; Zafar, A.; Volcho, K.P.; Salakhutdinov, N.F.; Reynisson, J.; Leung, I.K.H.; Lavrik, O.I. A novel class of tyrosyl-DNA phosphodiesterase 1 inhibitors that contains the octahydro-2H-chromen-4-ol scaffold (2018), Molecules, 23, E2468 .